Left side:
- N-acetyl-S-methyl-L-cysteine [N-acetyl-S-methyl-L-cysteine(1−)]: CHEBI:194347; formula C6H10NO3S, charge -1; SMILES CSC[C@H](NC(C)=O)C(=O)[O-]
- FMNH2 [FMNH2(2−)]: CHEBI:57618; formula C17H21N4O9P, charge -2; SMILES Cc1cc2c(cc1C)N(C[C@H](O)[C@H](O)[C@H](O)COP(=O)([O-])[O-])c1[nH]c(=O)[nH]c(=O)c1N2
- O2 [dioxygen]: CHEBI:15379; formula O2, charge 0; SMILES O=O
Right side:
- (R)-N-acetyl-S-methyl-L-cysteine sulfoxide [(R)-N-acetyl-S-methyl-L-cysteine sulfoxide(1−)]: CHEBI:194348; formula C6H10NO4S, charge -1; SMILES CC(=O)N[C@@H](C[S@@+](C)[O-])C(=O)[O-]
- FMN [FMN(3−)]: CHEBI:58210; formula C17H18N4O9P, charge -3; SMILES Cc1cc2nc3c(=O)[n-]c(=O)nc-3n(C[C@H](O)[C@H](O)[C@H](O)COP(=O)([O-])[O-])c2cc1C
- H2O [water]: CHEBI:15377; formula H2O, charge 0; SMILES O
- H(+) [hydron]: CHEBI:15378; formula H, charge 1; SMILES [H+]
Reaction SMILES (left to right): CSC[C@H](NC(C)=O)C(=O)[O-].CC1=C(C)C=C2C(=C1)NC1=C(NC(=O)NC1=O)N2C[C@H](O)[C@H](O)[C@H](O)COP(=O)([O-])[O-].O=O>>CC(=O)N[C@@H](C[S@@+](C)[O-])C(=O)[O-].CC1=C(C)C=C2C(=C1)/N=C1/C(=O)[N-]C(=O)N=C1N2C[C@H](O)[C@H](O)[C@H](O)COP(=O)([O-])[O-].[H]O[H].[H+]
Status: approved, chemically balanced.

Enzymes curated in Swiss-Prot (1 proteins, 1 organisms):
- Bacillus subtilis (strain 168): cmoO, N-acetyl-S-alkylcysteine monooxygenase (O34846; physiological direction left-to-right; experimental; PMID:35584544)

Literature: PMID:35584544

These participants make up RHEA:75535: N-acetyl-S-methyl-L-cysteine + FMNH2 + O2 = (R)-N-acetyl-S-methyl-L-cysteine sulfoxide + FMN + H2O + H(+)
Cross-references: MetaCyc RXN-23605
